MNXR120392: reaction in the MetaNetX namespace

Reaction: D-arabinose 5-phosphate = D-arabinofuranose 5-phosphate(2-)
Mass and charge balanced.
Compounds:
- D-arabinose 5-phosphate (MNXM1137677; chebi:57693), C5H9O8P, charge -2, SMILES O=C[C@@H](O)[C@H](O)[C@H](O)COP(=O)([O-])[O-]
- D-arabinofuranose 5-phosphate(2-) (MNXM43802; chebi:85971), C5H9O8P, charge -2, SMILES O=P([O-])([O-])OC[C@H]1OC(O)[C@@H](O)[C@@H]1O

The same reaction in each source database:
- MetaCyc RXN-16804: aldehydo-D-arabinose 5-phosphate <=> D-arabinofuranose 5-phosphate
- ModelSEED rxn43142: D-Arabinose5-phosphate = D-arabinofuranose 5-phosphate
